Pathway: N(7)-methylguanine-tRNA biosynthesis
Organism: Mycoplasma mobile (strain ATCC 43663 / 163K / NCTC 11711) (Mesomycoplasma mobile)

Class: tRNA modification

Member: tRNA (guanine-N(7)-)-methyltransferase, gene trmB (MMOB4960), UniProt Q6KHE8, EC 2.1.1.33
  guanosine(46) in tRNA + S-adenosyl-L-methionine = N(7)-methylguanosine(46) in tRNA + S-adenosyl-L-homocysteine [RHEA:42708]
  Function: Catalyzes the formation of N(7)-methylguanine at position 46 (m7G46) in tRNA.
  Evidence for the pathway: by sequence model
